Pathway figure: Schematic diagrams illustrate how EIAV negatively regulates RLR pathway activation by degrading MAVS
Paper: Equine lentivirus Gag protein degrades mitochondrial antiviral signaling protein via the E3 ubiquitin ligase Smurf1. Kewei Chen, et al. J Virol. 2025 Jan;99(1). PMC11784353, F10
Candidate Homo sapiens genes, from OCR of the figure and alias matching: SMURF1, MAVS, IRF3, TBK1

Caption: Schematic diagrams illustrate how EIAV negatively regulates RLR pathway activation by degrading MAVS. Virus infection results in activation of the RLR pathway and production of type I IFN. To escape such innate immunity of the host, in the late period of infection, EIAV core structure protein Gag binds to MAVS to recruit E3 ubiquitin ligase Smurf1, which can catalyze their K48-linked polyubiquitination for proteasome-dependent degradation. All above processes lead to the inhibition of the RLR signaling pathway and downregulation of IFN-β
